Pathway: glutathione biosynthesis
Organism: Salmonella paratyphi A (strain ATCC 9150 / SARB42)

Class: Sulfur metabolism

Sub-pathway: glutathione from L-cysteine and L-glutamate
Step 1 of 2: Glutamate--cysteine ligase, gene gshA (SPA2677), UniProt Q5PF10, EC 6.3.2.2
  L-cysteine + L-glutamate + ATP = gamma-L-glutamyl-L-cysteine + ADP + phosphate + H(+) [RHEA:13285]
  Evidence for the pathway: by sequence model
